Candidate Homo sapiens genes, from OCR of the figure and alias matching: BRD4, EIF3L, TAF2, TAF4, TAF13

Caption: Construction of miRNA-gene regulatory networks in rat fatty liver associated PNF cases. We performed genomics in healthy allografts and fatty allografts associated PNF cases. Shown are miRNA-gene networks in failing livers following fatty allograft transplantation. A Regulation of transcription factors and transcriptional repressors. B Regulation of miRNA-gene networks. Shown are Cytoscape visualized networks of autophagy. C Apoptotic signaling pathway. D Response to endoplasmic reticulum stress. E Response to hypoxia. F Mitochondrial organization. G Response to cytokines
Paper: miRNA biomarkers to predict risk of primary non-function of fatty allografts and drug induced acute liver failures. Juliette Schönberg, et al. Mol Cell Biochem. 2024 Oct 18;480(4). PMC11961548, F7
Pathway figure: Construction of miRNA-gene regulatory networks in rat fatty liver associated PNF cases
